Text mining of the figure suggests these Homo sapiens genes: EGF, EGFR, RAF1, TRAF2, MAP3K7, MAP3K1

Caption: Case study 1 (synthetic signaling pathway): Hypergraph showing every possible logic gate consistent with the prior knowledge network. Strong red and dark hyperedges correspond to gates present in the original model used to generate the in silico data while grey and light red hyperedges show links not present in this model
Paper: Reverse engineering of logic-based differential equation models using a mixed-integer dynamic optimization approach. David Henriques, et al. Bioinformatics. 2015 Sep 15;31(18):2999-3007. PMC4565031, F2
Pathway figure: Case study 1 (synthetic signaling pathway): Hypergraph showing every possible logic gate consistent with the prior knowledge network
